Regulation of post-cushion valve maturation to thin fibrous leaflets also includes EGF receptor signalling in addition to differential signalling of the pathways in c
Valvulogenesis: the moving target. Jonathan T Butcher, et al. Philos Trans R Soc Lond B Biol Sci. 2007 Aug 29;362(1484):1489-1503. PMC2440410, F3

The regulation of post-cushion valve maturation to thin fibrous leaflets also includes EGF receptor signalling in addition to differential signalling of the pathways in c. CM, cell membrane; NM, nuclear membrane. (+) denotes positive potentiometer of particular pathway.

Candidate Homo sapiens genes, from OCR of the figure and alias matching: SAMD9L, SMAD6, SMAD4, SMAD2, SMAD3, SMAD1, SMAD5, ERBB4, ERBB2, ERBB3, EGFR, EGF, BMP2, BMP4, HBEGF
